Disease: Okur-Chung neurodevelopmental syndrome
KEGG disease H02854
Category: Congenital malformation

Okur-Chung neurodevelopmental syndrome (OCNDS) is a rare autosomal dominant disorder characterized by intellectual disability, developmental delay, and multisystemic abnormalities. It has been reported that mutations in CSNK2A1 cause this syndrome. CSNK2A1 encodes the alpha subunit of casein kinase 2, a protein kinase involved in several cellular processes.

Genes
CSNK2A1 (casein kinase 2 alpha 1)

Networks
Chromosome cohesion and segregation (nt06512)
Epigenetic regulation by Polycomb complexes (nt06523)

Classification
Human diseases in ICD-11 classification > 20 Developmental anomalies > LD90  Conditions with disorders of intellectual development as a relevant clinical feature
Pathway-based classification of diseases > Cellular process > nt06523  Epigenetic regulation by Polycomb complexes
Pathway-based classification of diseases > Cellular process > nt06512  Chromosome cohesion and segregation

Cross-references
ICD-11: LD90.Y
OMIM: 617062

References
Trinh J et al. A novel de novo mutation in CSNK2A1: reinforcing the link to neurodevelopmental abnormalities and dysmorphic features. J Hum Genet 62:1005-1006 (2017) doi:10.1038/jhg.2017.73
Nan H et al. Okur-Chung neurodevelopmental syndrome: Implications for phenotype and genotype expansion. Mol Genet Genomic Med 12:e2398 (2024) doi:10.1002/mgg3.2398
